fenamic acid
organism not stated, Comparative Toxicogenomics Database, MeSH C001209

Interactions in context:
- fenamic acid binds to and results in decreased activity of CFTR protein (PMID 8397274)
